gtpbp3 (ZFIN:ZDB-GENE-050522-335)
GO-CAM causal activity model. Organism: Danio rerio.

Annotated activities:
- gtpbp3 acts causally upstream of or within embryonic organ development [mutant phenotype: PMID 27184967]
Other statements:
- gtpbp3 (located in mitochondrion) [direct assay: PMID 27184967]